# mTOR signaling pathway
Organism: Homo sapiens
Source: CPAD, pathway

Members (16):
- CCL18, CSNK1A1, DDX5, DNMT3A, EIF3C, FASN, HMOX1, IGFBP3, MAPK8, MYC, PBXIP1, PKM, PPP2R2C, REST, SPAG5, TP53I3